Stard3 (MGI:MGI:1929618)
Organism: Mus musculus
Type: Gene Ontology causal activity model

Annotated activities:
- Stard3 acts causally upstream of or within progesterone biosynthetic process (occurs in fibroblast) [mutant phenotype: PMID 14963026]
Other statements:
- Stard3 (located in cytoplasm) [sequence similarity: PMID 9139840]
- Stard3 (located in endosome) [direct assay: PMID 23028046]
- Stard3 (located in late endosome) [author statement supported by traceable reference: PMID 12011453]
- Stard3 (located in mitochondrion) [direct assay: PMID 23028046]